curacin intermediate-[CurI pks] (cpd48572) in ModelSEED biochemistry

formula C28H45N4O10PR2S2, charge 0; SMILES *[NH2+][C@@H](COP(=O)([O-])OCC(C)(C)[C@@H](O)C(=O)NCCC(=O)NCCSC(=O)C[C@H](O)CC/C=C\[C@@H]1CSC([C@@H]2C[C@@H]2C)=N1)C(*)=O

MetaCyc Acyl-CurI

Formed in:
- NADPH + 2 H+ + Malonyl-CoA + curacin intermediate-[CurH pks] + a holo acp domain within [CurI pks] <=> NADP + CoA + CO2 + curacin intermediate-[CurI pks] + a holo acp domain within [CurH pks] (rxn57809)
Consumed in:
- NADPH + S-Adenosyl-L-methionine + H+ + Malonyl-CoA + curacin intermediate-[CurI pks] + a holo acp domain within [CurJ pks] <=> 2 H2O + NADP + CoA + CO2 + S-Adenosyl-homocysteine + curacin intermediate-[CurJ pks] + a holo acp domain within [CurI pks] (rxn58142)